The FZR1-containing anaphase-promoting complex (APC/C) regulates mitotic exit (Human).
GO-CAM causal activity model. Organism: Homo sapiens.

Activities in causal order:
1. ubiquitin ligase complex scaffold activity, enabled by ANAPC2 (part of anaphase-promoting complex) [PMID 26083744]
   input: FZR1 [PMID 26083744]; ANAPC11 [PMID 26083744]
   part of: anaphase-promoting complex-dependent catabolic process [PMID 27120157]
   directly positively regulates (+) step 2 (FZR1 ubiquitin-like ligase-substrate adaptor activity) [PMID 26083744]
2. ubiquitin-like ligase-substrate adaptor activity, enabled by FZR1 (part of anaphase-promoting complex) [PMID 17376772]
   input: CKAP2 [PMID 17376772]
   occurs in: nucleus [PMID 42907504]
   part of: anaphase-promoting complex-dependent catabolic process (part of positive regulation of exit from mitosis) [PMID 17376772]
   provides input for step 3 (ANAPC11 ubiquitin protein ligase activity) [PMID 17376772]
3. ubiquitin protein ligase activity, enabled by ANAPC11 (part of anaphase-promoting complex) [PMID 12234927]
   input: CKAP2 [PMID 17376772]
   part of: anaphase-promoting complex-dependent catabolic process [PMID 18485873]
   directly negatively regulates (-) step 4 (CKAP2 microtubule stabilizing activity) [PMID 17376772]
4. microtubule stabilizing activity, enabled by CKAP2 [GO_REF:0000024]
   occurs in: microtubule cytoskeleton [PMID 9771967]
   part of: negative regulation of microtubule depolymerization [GO_REF:0000024]

Gene products: ANAPC11, ANAPC2, CKAP2, FZR1